Sub-network found among the genes in a differential expression experiment that compares FA patients to controls
Discovering the hidden sub-network component in a ranked list of genes or proteins derived from genomic experiments. Luz García-Alonso, et al. Nucleic Acids Res. 2012 Nov;40(20):e158-e158. PMC3488210, F3

Sub-network found among the genes in a differential expression experiment that compares FA patients to controls. (A) Genes up-regulated in FA. A total of 44 of 55 highly expressed genes are densely connected to a big network component (P = 0.0015), comprising 560 proteins. These genes are related to ribosome and spliceosome processes. (B) A total of 24 of 30 genes significantly down-regulated in FA (P = 0.041), connected by 70 intermediate proteins conforms the network which is differentially more expressed in controls than in FA. As mentioned in the text, some of these genes are related to the mTOR signalling pathway (in green) and to the Chronic myeloid leukaemia pathway (in red).

Automatic matches of the figure's words to Homo sapiens gene names (unchecked): TRA, APC, BAD, MTOR, NPEPPS, MYB, ERG
